Nags (MGI:MGI:2387600)
GO-CAM causal activity model. Organism: Mus musculus.

Annotated activities:
- Nags has L-glutamate N-acetyltransferase activity, acting on acetyl-CoA as donor [PMID 12049647]
- Nags acts causally upstream of or within glutamate metabolic process [PMID 12049647]
Other statements:
- Nags (located in mitochondrion) [PMID 12049647]